Organism: Bos taurus
Type: enzyme
General function: Signal transduction mechanisms

## Associated metabolites
Iron; Phosphate

Protein: Serine/threonine protein phosphatase (gene PPP3CC, UniProt A5D7T5, BMDBP00188)